# PSMD13
Organism: Homo sapiens
Identifier: Q9UNM6
Protein name: 26S proteasome non-ATPase regulatory subunit 13

Regulation collected from pathway and interaction resources:
Signalling regulators without a cited paper, each inhibits PSMD13: SNCA [Wang]
Small molecules without a cited paper, each acts on PSMD13: 11556711, 25183872, 387447 [CancerDrugsDB]
Binding partners, no direction known: PAAF1 [HINT, Wang; PMID 33961781, 35271311]; PSMA1 [HINT, Macrophage, SPIKE, Wang; PMID 17353931, 35271311, 15653075, 9620878, 9741626]; PSMA2 [Macrophage, Wang; PMID 15653075, 9620878, 9741626]; PSMA3 [Macrophage, SPIKE, Wang; PMID 15653075, 9620878, 9741626, 17353931]; PSMA4 [Macrophage, Wang; PMID 15653075, 9620878, 9741626]; PSMA5 [Macrophage, Wang; PMID 15653075, 9620878, 9741626]; PSMA6 [HINT, Macrophage, SPIKE, Wang; PMID 17353931, 35271311, 15653075, 9620878, 9741626]; PSMA7 [HINT, Macrophage, SPIKE, Wang; PMID 17353931, 35271311, 15653075, 9620878, 9741626]; PSMB1 [Macrophage, Wang; PMID 9620878, 9741626]; PSMB10 [Macrophage, Wang; PMID 15653075]; PSMB2 [HINT, Macrophage, Wang; PMID 35271311, 35858375, 9620878, 9741626]; PSMB3 [HINT, Macrophage, Wang; PMID 33961781, 35271311, 15653075, 9620878, 9741626]; PSMB4 [Macrophage, Wang; PMID 15653075, 9620878, 9741626]; PSMB5 [Macrophage, Wang; PMID 9620878, 9741626]; PSMB6 [Macrophage, Wang; PMID 15653075, 9620878, 9741626]; PSMB7 [Macrophage, Wang; PMID 15653075, 9620878, 9741626]; PSMB8 [Macrophage, Wang; PMID 15653075, 9620878, 9741626]; PSMB9 [Macrophage, Wang; PMID 15653075]; PSMC1 [HINT, IntAct, Macrophage, SPIKE, Wang; PMID 17353931, 26496610, 33961781, 35271311, 9476896]; PSMC2 [HINT, IntAct, Macrophage, SPIKE, Wang; PMID 17353931, 33961781, 35271311, 9476896]; PSMC3 [HINT, IntAct, Macrophage, SPIKE, Wang; PMID 17353931, 29636472, 30479383, 32783951, 33961781, 35271311, 35477760, 9476896]; PSMC4 [HINT, IntAct, Macrophage, SPIKE, Wang; PMID 17353931, 27791164, 29636472, 30479383, 32783951, 33961781, 35271311, 35477760, 9476896, 17145710]; PSMC5 [HINT, IntAct, Macrophage, SPIKE, Wang; PMID 17353931, 33961781, 35271311, 9476896]; PSMC6 [HINT, IntAct, Macrophage, SPIKE, Wang; PMID 17353931, 28292943, 33961781, 35271311, 35477760, 9476896]; PSMD1 [HINT, IntAct, Macrophage, SPIKE, Wang; PMID 17353931, 27791164, 29636472, 33961781, 35271311, 9476896]; PSMD10 [HINT, Wang; PMID 19490896, 33961781, 35271311]; PSMD11 [HINT, IntAct, Macrophage, SPIKE, Wang; PMID 17353931, 27342858, 33961781, 35271311, 9476896]; PSMD12 [HINT, HPRD, IntAct, SPIKE, Wang; PMID 17353931, 27342858, 27428775, 27791164, 28292943, 28541292, 29636472, 30479383, 32783951, 33961781, 35271311, 35477760, 35858375, 16501559]; PSMD14 [HINT, IntAct, SPIKE, Wang; PMID 17353931, 26496610, 27342858, 27428775, 27791164, 28292943, 29636472, 30479383, 32783951, 33961781, 35477760, 35858375]; PSMD2 [HINT, IntAct, Macrophage, SPIKE, Wang; PMID 17353931, 33961781, 35271311, 9476896]
Binding partners, no direction known: PSMD3 [HINT, IntAct, Macrophage, SPIKE, Wang; PMID 17353931, 33961781, 35271311, 9476896]; PSMD4 [HINT, IntAct, Macrophage, SPIKE, Wang; PMID 16990800, 17353931, 27342858, 27428775, 27791164, 28292943, 29636472, 30479383, 32783951, 33961781, 35271311, 35477760, 35858375, 9476896]; PSMD5 [HINT, Macrophage, Wang; PMID 19490896, 33961781, 9476896]; PSMD6 [HINT, IntAct, Macrophage, SPIKE, Wang; PMID 17353931, 28292943, 33961781, 35271311, 9476896, 17145710]; PSMD7 [HINT, IntAct, Macrophage, SPIKE, Wang; PMID 17353931, 27342858, 27428775, 27791164, 28292943, 28541292, 29636472, 30479383, 32783951, 33961781, 35271311, 35477760, 35858375, 9476896]; PSMD8 [HINT, Macrophage, SPIKE, Wang; PMID 17353931, 27342858, 27428775, 27791164, 28292943, 29636472, 30479383, 32783951, 33961781, 35477760, 35858375, 9476896]; TRAF6 [CancerCellMap, HINT, HPRD, InnateDB, NetPath, SPIKE, Wang; PMID 14743216, 17353931, 17145710]; UCHL5 [HINT, Wang; PMID 18922472, 19490896, 33961781, 35271311]

Intercellular roles and location: ecm, intracellular
NetPath pathways: Tumor necrosis factor (TNF) alpha